Transport, endoplasmic reticular in Homo sapiens (part 2 of 2)
Subsystem of Swainston2016 - Reconstruction of human metabolic network (Recon 2.2) (BioModels MODEL1603150001), a genome-scale metabolic model of Homo sapiens. It holds 154 reactions and 10 genes.

- D-mannose [endoplasmic reticulum] => D-mannose [cytoplasm]. mannose efflux from endoplasmic reticulum, no gene assigned.
- methanol [cytoplasm] <=> methanol [endoplasmic reticulum]. Methanol transporter, endoplasmic reticulum, no gene assigned.
- NADH(2-) [cytoplasm] => NADH(2-) [endoplasmic reticulum]. NADH transporter, endoplasmic reticulum, no gene assigned. diffusion - but unidirectional uptake into ER (to avoid loops w/ NAD/NADP) NJ
- NADPH(4-) [cytoplasm] => NADPH(4-) [endoplasmic reticulum]. NADPH transporter, endoplasmic reticulum, no gene assigned. diffusion - but unidirectional uptake into ER (to avoid loops w/ NAD/NADP) NJ
- NADP(3-) [endoplasmic reticulum] => NADP(3-) [cytoplasm]. NADP transporter, endoplasmic reticulum, no gene assigned. diffusion - but unidirectional output from ER (to avoid loops w/ NAD/NADP) NJ
- NAD(1-) [endoplasmic reticulum] => NAD(1-) [cytoplasm]. NAD transporter, endoplasmic reticulum, no gene assigned. diffusion - but unidirectional output from ER (to avoid loops w/ NAD/NADP) NJ
- dioxygen [cytoplasm] <=> dioxygen [endoplasmic reticulum]. O2  transport, endoplasmic reticulum, no gene assigned.
- phosphatidate(2-) [cytoplasm] <=> phosphatidate(2-) [endoplasmic reticulum]. phosphatidate scramblase, no gene assigned. PMID 10856717.
- phosphatidylcholine [cytoplasm] <=> phosphatidylcholine [endoplasmic reticulum]. phosphatidylcholine scramblase, no gene assigned. PMID 10856717.
- phosphatidylethanolamine [cytoplasm] <=> phosphatidylethanolamine [endoplasmic reticulum]. phosphatidylethanolamine scramblase, no gene assigned. PMID 10856717, 15311932.
- phosphate [endoplasmic reticulum] <=> phosphate [cytoplasm]. phosphate transport, endoplasmic reticulum, encoded by SLC37A4 [HGNC:4061]. PMID 11879177.
- pregnenolone [cytoplasm] <=> pregnenolone [endoplasmic reticulum]. pregnenolone intracellular transport, no gene assigned. unknown mechanism NJ
- prostaglandin I2(1-) [cytoplasm] <=> prostaglandin I2(1-) [endoplasmic reticulum]. Prostaglandin I2 transport (ER), no gene assigned. PMID 12827517, 12883891, 9187257.
- phosphatidyl-L-serine(1-) [cytoplasm] <=> phosphatidyl-L-serine(1-) [endoplasmic reticulum]. phosphatidylserine scramblase, no gene assigned. PMID 10856717.
- 1-O-all-trans-retinoyl-beta-glucuronic acid [endoplasmic reticulum] => 1-O-all-trans-retinoyl-beta-glucuronic acid [cytoplasm]. retinoyl glucuronide efflux (13-cis) from ER, no gene assigned. PMID 14704335, 2324641.
- 1-O-all-trans-retinoyl-beta-glucuronic acid [cytoplasm] => 1-O-all-trans-retinoyl-beta-glucuronic acid [extracellular space]. retinoyl glucuronide efflux (13-cis), no gene assigned. PMID 14704335, 2324641.
- 1-O-all-trans-retinoyl-beta-glucuronic acid [endoplasmic reticulum] => 1-O-all-trans-retinoyl-beta-glucuronic acid [cytoplasm]. retinoyl glucuronide efflux from ER, no gene assigned. PMID 14704335, 2324641.
- all-trans-retinoate [cytoplasm] => all-trans-retinoate [endoplasmic reticulum]. retinoic acid transport in ER, no gene assigned. PMID 14704335.
- isotretinoin [cytoplasm] => isotretinoin [endoplasmic reticulum]. retinoic acid transport in ER (13-cis), no gene assigned. PMID 14704335.
- sphinganine 1-phosphate(1-) [cytoplasm] <=> sphinganine 1-phosphate(1-) [endoplasmic reticulum]. sph1p intracellular transport, no gene assigned. PMID 15585321, 15052333. unknown mechanism for transport, may be vesicular/caveolar/other ... intracellular transport and extracellular export mechanisms must exist - see for example: PMID: 15585321 NJ
- sphinganine(1+) [endoplasmic reticulum] <=> sphinganine(1+) [cytoplasm]. sphinganine intracellular transport, no gene assigned. unknown mechanism - reflects interaction between different stages of endosomes and cytoplasm NJ
- sphingosine(1+) [cytoplasm] <=> sphingosine(1+) [endoplasmic reticulum]. sphingosine intracellular transport, no gene assigned. unknown mechanism, however sphingosine manages to get in different compartments of cells. NOT presumed to be flip-flop. NJ
- sphingosine 1-phosphate(1-) [cytoplasm] <=> sphingosine 1-phosphate(1-) [endoplasmic reticulum]. sphingosine-1-phosphate transport, no gene assigned. PMID 10751414, 15585321, 15052333. unknown mechanism, however sphs1p is known to have intracellular and extracellular activity and signal transduction functions (PMID: 10751414 or PMID: 15585321). NJ
- N(6),N(6),N(6)-trimethyl-L-lysine [endoplasmic reticulum] => N(6),N(6),N(6)-trimethyl-L-lysine [cytoplasm]. trimethyl-L-lysine transport (ER to cytosol), no gene assigned.
- testosterone 17-glucosiduronic acid [cytoplasm] <=> testosterone 17-glucosiduronic acid [endoplasmic reticulum]. glucuronidated compound transport, no gene assigned. unknown mechanism, however glucuronidated metabolites need to get out of the cell NJ
- testosterone [endoplasmic reticulum] <=> testosterone [cytoplasm]. testosterone intracellular transport, no gene assigned. PMID 12770731. specific mechanism not known, proton dependence for trans-mit transport has been suggested, however directionality and stoichiometry has not yet been elucidated. see PMID: 12770731 and others NJ
- thromboxane A2(1-) [cytoplasm] <=> thromboxane A2(1-) [endoplasmic reticulum]. thromboxane A2 intracellular transport, no gene assigned. unknown mechanism for transport - known to be secreted from cells - unknown mechanism or pathway, TXA2tr -> TXA2te to get to EC space NJ
- 5beta-cholestane-3alpha,7alpha-diol [cytoplasm] <=> 5beta-cholestane-3alpha,7alpha-diol [endoplasmic reticulum]. lipid, flip-flop intracellular transport, no gene assigned. PMID 12840657. cholesterol precursor, transport by "diffusion" -> actually beleived to be flip-flop mechanism (PMID: 12840657). NJ
- 7alpha,12alpha-dihydroxycholest-4-en-3-one [cytoplasm] <=> 7alpha,12alpha-dihydroxycholest-4-en-3-one [endoplasmic reticulum]. lipid, flip-flop intracellular transport, no gene assigned. PMID 12840657. cholesterol precursor, transport by "diffusion" -> actually beleived to be flip-flop mechanism (PMID: 12840657). NJ
- 7alpha,12alpha-dihydroxycholest-4-en-3-one [mitochondrion] <=> 7alpha,12alpha-dihydroxycholest-4-en-3-one [endoplasmic reticulum]. lipid, flip-flop intracellular transport, no gene assigned. PMID 12840657. cholesterol precursor, transport by "diffusion" -> actually beleived to be flip-flop mechanism (PMID: 12840657). NJ
- (24S)-7alpha,24-dihydroxycholesterol [endoplasmic reticulum] <=> (24S)-7alpha,24-dihydroxycholesterol [cytoplasm]. 24 trihydroxy cholesterol transport, no gene assigned. unknown mechanism NJ
- 7alpha,25-dihydroxycholesterol [endoplasmic reticulum] <=> 7alpha,25-dihydroxycholesterol [cytoplasm]. 25 trihydroxy cholesterol transport, no gene assigned. unknown mechanism NJ
- 7alpha,26-dihydroxycholesterol [endoplasmic reticulum] <=> 7alpha,26-dihydroxycholesterol [cytoplasm]. 27 trihydroxy cholesterol transport, no gene assigned. unknown mechanism NJ
- 5beta-cholestane-3alpha,7alpha,12alpha-triol [cytoplasm] <=> 5beta-cholestane-3alpha,7alpha,12alpha-triol [endoplasmic reticulum]. lipid, flip-flop intracellular transport, no gene assigned. PMID 12840657. cholesterol precursor, transport by "diffusion" -> actually beleived to be flip-flop mechanism (PMID: 12840657). NJ
- myo-inositol [cytoplasm] => myo-inositol [endoplasmic reticulum]. Transport reaction, no gene assigned. PMID 10785372, 1313850, 1992775, 3085711, 7822436, 8240303.
- alpha-D-ribofuranose 5-phosphate [cytoplasm] <=> alpha-D-ribofuranose 5-phosphate [endoplasmic reticulum]. Free diffusion, no gene assigned. PMID 7419607.
- D-ribulose 5-phosphate(2-) [cytoplasm] <=> D-ribulose 5-phosphate(2-) [endoplasmic reticulum]. Free diffusion, no gene assigned. PMID 16756494.
- UDP-D-glucose(2-) [cytoplasm] <=> UDP-D-glucose(2-) [endoplasmic reticulum]. Postulated transport reaction, no gene assigned. PMID 7050120.
- UDP-D-glucose(2-) [cytoplasm] + UMP(2-) [endoplasmic reticulum] <=> UMP(2-) [cytoplasm] + UDP-D-glucose(2-) [endoplasmic reticulum]. UDP-Glc endoplasmic reticulum transport via CMP antiport, no gene assigned. PMID 10369669.
- UMP(2-) [cytoplasm] + UDP-alpha-D-glucuronate(3-) [endoplasmic reticulum] <=> UDP-alpha-D-glucuronate(3-) [cytoplasm] + UMP(2-) [endoplasmic reticulum]. UDPGlcA endoplasmic reticulum transport via UMP antiport, encoded by SLC35D1 [HGNC:20800]. PMID 11322953.
- UDP-alpha-D-glucuronate(3-) [cytoplasm] <=> UDP-alpha-D-glucuronate(3-) [endoplasmic reticulum]. Utilized transport, no gene assigned. PMID 16611737, 18307097.
- UMP(2-) [endoplasmic reticulum] + UDP-alpha-D-xylose(2-) [cytoplasm] <=> UMP(2-) [cytoplasm] + UDP-alpha-D-xylose(2-) [endoplasmic reticulum]. UDP-Xyl endoplasmic reticular transport via CMP antiport, no gene assigned.
- UMP(2-) [endoplasmic reticulum] + UDP-N-acetyl-D-galactosamine(2-) [cytoplasm] <=> UMP(2-) [cytoplasm] + UDP-N-acetyl-D-galactosamine(2-) [endoplasmic reticulum]. UDP-GalNAc endoplasmic reticulum transport via CMP antiport, encoded by SLC35D1 [HGNC:20800]. PMID 11322953.
- UMP(2-) [cytoplasm] <=> UMP(2-) [endoplasmic reticulum]. UMP transport (ER) (EC 2.7.4.14), no gene assigned. PMID 10462544, 11912132.
- UDP-N-acetyl-alpha-D-glucosamine(2-) [cytoplasm] + UMP(2-) [endoplasmic reticulum] => UMP(2-) [cytoplasm] + UDP-N-acetyl-alpha-D-glucosamine(2-) [endoplasmic reticulum]. Drug/Metabolite Transporter (DMT) TCDB:2.A.7.12.7, encoded by SLC35A3 [HGNC:11023]. PMID 12759756, 17466261, 9759482. UGLCNACtg but different compartment
- CMP(2-) [cytoplasm] <=> CMP(2-) [endoplasmic reticulum]. Postulated transport reaction, no gene assigned. PMID 7325681.
- aldehydo-N-acetyl-D-glucosamine [cytoplasm] <=> aldehydo-N-acetyl-D-glucosamine [endoplasmic reticulum]. Postulated transport reaction, no gene assigned. PMID 3988731, 6706970, 7050120.
- aldehydo-N-acetyl-D-glucosamine [lysosome] <=> aldehydo-N-acetyl-D-glucosamine [endoplasmic reticulum]. Transport reaction, no gene assigned. PMID 3988731, 6706970, 7050120.
- arachidonate [lysosome] => arachidonate [endoplasmic reticulum]. Transport reaction, no gene assigned. PMID 11023036, 12739169, 12856180, 12883891, 1554704, 18021224, 4553030, 793184, 8725559, 8781017.
- palmitate [lysosome] => palmitate [endoplasmic reticulum]. Transport reaction, no gene assigned. PMID 11023036, 12739169, 12856180, 12883891, 1554704, 18021224, 4553030, 793184, 8725559, 8781017.
- aldehydo-N-acetyl-D-mannosamine [endoplasmic reticulum] => aldehydo-N-acetyl-D-mannosamine [extracellular space]. Postulated transport reaction, no gene assigned. PMID 14739191, 14977409, 14998787, 16109384, 16171773, 16750224.
- Cholate c [cytoplasm] <=> Cholate c [endoplasmic reticulum]. Active transport, no gene assigned. PMID 15975683.
- stearate [lysosome] => stearate [endoplasmic reticulum]. solute carrier family 27 (fatty acid transporter), member 5  TCDB:4.C.1.1.5 TCDB:4.C.1.1.8, encoded by SLC27A5 [HGNC:10999]. PMID 11023036, 12739169, 12856180, 12883891, 1554704, 18021224, 4553030, 793184, 8725559, 8781017.
- choloyl-CoA(4-) [endoplasmic reticulum] <=> choloyl-CoA(4-) [cytoplasm]. Postulated transport reaction, no gene assigned. PMID 10884298, 6469982.
- chenodeoxycholate [cytoplasm] <=> chenodeoxycholate [endoplasmic reticulum]. Facilitated diffusion, no gene assigned. PMID 15975683.
- N-[(R)-pantothenoyl]-L-cysteinate [cytoplasm] <=> N-[(R)-pantothenoyl]-L-cysteinate [mitochondrion]. Postulated transport reaction, no gene assigned. PMID 14598172, 1735445, 18406340, 1988962, 2351134, 2355017, 6361812, 7892212, 8132483.
- 3alpha,7alpha-dihydroxy-5beta-cholestan-26-oic acid [cytoplasm] => 3alpha,7alpha-dihydroxy-5beta-cholestan-26-oic acid [endoplasmic reticulum]. Transport reaction, no gene assigned. PMID 12543708.
- 3alpha,7alpha,12alpha-trihydroxy-5beta-cholestan-26-oic acid [cytoplasm] => 3alpha,7alpha,12alpha-trihydroxy-5beta-cholestan-26-oic acid [endoplasmic reticulum]. Transport reaction, no gene assigned. PMID 12543708.
- chenodeoxycholoyl-CoA [endoplasmic reticulum] <=> chenodeoxycholoyl-CoA [cytoplasm]. Transport reaction, no gene assigned. PMID 10884298, 6469982.
- cholesterol [lysosome] <=> cholesterol [endoplasmic reticulum]. Vesicular transport, no gene assigned. PMID 10772724, 12856181.
- cholesterol [endoplasmic reticulum] <=> cholesterol [cytoplasm]. transport of cholesterol into the cytosol, no gene assigned. PMID 11229876. newly synthesized cholesterol may either be incorporated into membrane or transported out of enterocytes.
- CDP-choline [cytoplasm] <=> CDP-choline [endoplasmic reticulum]. Vesicular transport (EC 2.7.1.48), no gene assigned. PMID 11306702, 11494055, 64250, 9923963.
- palmitoleate [lysosome] => palmitoleate [endoplasmic reticulum]. Vesicular transport, no gene assigned. PMID 11023036, 12739169, 12856180, 12883891, 1554704, 18021224, 4553030, 793184, 8725559, 8781017.
- linoleoyl-CoA [cytoplasm] <=> linoleoyl-CoA [endoplasmic reticulum]. Transport reaction, no gene assigned. PMID 17466261.
- phosphate [endoplasmic reticulum] + D-glucopyranose 6-phosphate(2-) [cytoplasm] => phosphate [cytoplasm] + D-glucopyranose 6-phosphate(2-) [endoplasmic reticulum]. Major Facilitator(MFS) TCDB:2.A.1.4.5, encoded by SLC37A4 [HGNC:4061]. PMID 12811562.
- H2O [cytoplasm] + ATP(4-) [cytoplasm] + taurolithocholic acid sulfate(2-) [cytoplasm] => ADP(3-) [cytoplasm] + H+ [cytoplasm] + phosphate [cytoplasm] + taurolithocholic acid sulfate(2-) [extracellular space]. ATP-binding Cassette (ABC) TCDB:3.A.1.208.8, encoded by ABCC1 [HGNC:51]. PMID 17404808.
- ATP(4-) [cytoplasm] + ADP(3-) [endoplasmic reticulum] <=> ADP(3-) [cytoplasm] + ATP(4-) [endoplasmic reticulum]. ADP/ATP transporter, endoplasmic reticulum (EC 2.7.4.6), no gene assigned.
- ATP(4-) [cytoplasm] + AMP(2-) [endoplasmic reticulum] <=> AMP(2-) [cytoplasm] + ATP(4-) [endoplasmic reticulum]. AMP/ATP transporter, endoplasmic reticulum, no gene assigned.
- AMP(2-) [cytoplasm] <=> AMP(2-) [endoplasmic reticulum]. AMP transporter, endoplasmic reticulum, no gene assigned.
- H2O [endoplasmic reticulum] + ATP(4-) [endoplasmic reticulum] + 7alpha-hydroxycholest-4-en-3-one [endoplasmic reticulum] => 7alpha-hydroxycholest-4-en-3-one [cytoplasm] + ADP(3-) [endoplasmic reticulum] + H+ [endoplasmic reticulum] + phosphate [endoplasmic reticulum]. Active transport, no gene assigned. PMID 12543708.
- 7alpha-hydroxycholest-4-en-3-one [cytoplasm] <=> 7alpha-hydroxycholest-4-en-3-one [endoplasmic reticulum]. lipid, flip-flop intracellular transport, no gene assigned. PMID 12840657. cholesterol precursor, transport by "diffusion" -> actually beleived to be flip-flop mechanism (PMID: 12840657). NJ
- gamma-linolenoyl-CoA(4-) [cytoplasm] <=> gamma-linolenoyl-CoA(4-) [endoplasmic reticulum]. Utilized transport, no gene assigned. PMID 10049700, 10574970, 11389679, 11557028, 11564694, 12824232, 12930836, 14574404, 16288981, 911815.
- all-cis-icosa-8,11,14-trienoyl-CoA [cytoplasm] <=> all-cis-icosa-8,11,14-trienoyl-CoA [endoplasmic reticulum]. Utilized transport, no gene assigned. PMID 10049700, 10574970, 11389679, 11557028, 11564694, 12824232, 12930836, 14574404, 16288981, 911815.
- 5(S)-HPETE(1-) [cytoplasm] <=> 5(S)-HPETE(1-) [endoplasmic reticulum]. transport of 5-HPETE into the enterocytes, encoded by FABP1 [HGNC:3555]. PMID 9054409, 20522896, 19280719, 9082452, 9555061. crystal structure of LFAB revealed 2 binding sites (in contrast to IFAB which has 1:1 stoichiometry) for oleate (PMID: 9054409). LFAB is expressed in liver, kidney, intestine, pancreas, stomach and lung (PMCID: PMC2670638). Once the long chain fatty acids enter the enterocytes, bind to the FABP reversibly, for transport into the E.R. to reconstitute triacylglycerols (PMID: 20522896, PMID: 19280719).
- palmitoyl-CoA(4-) [cytoplasm] <=> palmitoyl-CoA(4-) [endoplasmic reticulum]. transport of palmitoyl coA into the enterocytes, encoded by FABP1 [HGNC:3555]. PMID 9054409, 20522896, 19280719, 9082452, 9555061. crystal structure of LFAB revealed 2 binding sites (in contrast to IFAB which has 1:1 stoichiometry) for oleate (PMID: 9054409). LFAB is expressed in liver, kidney, intestine, pancreas, stomach and lung (PMCID: PMC2670638). Once the long chain fatty acids enter the enterocytes, bind to the FABP reversibly, for transport into the E.R. to reconstitute triacylglycerols (PMID: 20522896, PMID: 19280719).
- 2-trans,6-trans-farnesyl diphosphate(3-) [cytoplasm] <=> 2-trans,6-trans-farnesyl diphosphate(3-) [endoplasmic reticulum]. transport of Farnesyl diphosphate into the endoplasmic reticulum, no gene assigned. required for cholesterol synthesis in E.R.